Ligand: TAN-67
Type: synthetic organic

Targets:
- δ receptor [Oprd1] (agonist; pIC50 8.4; mouse; PMID 11765135)
- MRGPRX2 [MRGPRX2] (agonist; pEC50 5.7; human; PMID 23396314, 28288109, 11765135)